Methyl Chloride
Homo sapiens, Comparative Toxicogenomics Database, MeSH D008737

Interactions in context:
- CYP2E1 protein results in increased oxidation of Methyl Chloride (PMID 1664256)
- GSTT1 protein polymorphism affects the metabolism of and affects the susceptibility to Methyl Chloride (PMID 11218045)
- GSTT1 protein results in increased metabolism of Methyl Chloride (PMID 11305778)
